Type: protein
Organism: Homo sapiens

Targets:
[this protein] up-regulates Proliferation (phenotype) (indirect). PMID 15169904
[this protein] up-regulates the activity of RNA Polymerase I (complex) by binding. PMID 15970593
[this protein] increases the expression of rRNA_transcription (phenotype) by transcriptional regulation. PMID 7877691

Regulator: UBTF
Identifier: P17480
Protein name: Nucleolar transcription factor 1